Sod2 (MGI:MGI:98352)
Organism: Mus musculus
Type: Gene Ontology causal activity model

Annotated activities:
- Sod2 acts causally upstream of or within response to activity [mutant phenotype: PMID 15781740]
- Sod2 acts causally upstream of or within apoptotic mitochondrial changes [mutant phenotype: PMID 11226230]
- Sod2 acts causally upstream of or within response to reactive oxygen species [mutant phenotype: PMID 9927656]
- Sod2 acts causally upstream of or within release of cytochrome c from mitochondria [mutant phenotype: PMID 10212301]
- Sod2 acts causally upstream of or within response to hyperoxia [mutant phenotype: PMID 11796207]
- Sod2 acts causally upstream of or within mitochondrion organization [mutant phenotype: PMID 11527927]
- Sod2 acts causally upstream of or within multicellular organismal-level iron ion homeostasis [mutant phenotype: PMID 15205258]
- Sod2 acts causally upstream of or within neuron development [mutant phenotype: PMID 8790408]
- Sod2 acts causally upstream of or within locomotory behavior [mutant phenotype: PMID 8790408]
- Sod2 acts causally upstream of or within response to axon injury [mutant phenotype: PMID 16677818]
- Sod2 acts causally upstream of or within response to reactive oxygen species (occurs in skeletal muscle myoblast; occurs in skeletal musculature) [mutant phenotype: PMID 17145560]
- Sod2 acts causally upstream of or within regulation of transcription by RNA polymerase II [direct assay: PMID 17670746]
- Sod2 acts causally upstream of or within post-embryonic development [mutant phenotype: PMID 7493016]
- Sod2 acts causally upstream of or within response to oxidative stress [mutant phenotype: PMID 19478076]
- Sod2 acts causally upstream of or within negative regulation of fibroblast proliferation [direct assay: PMID 18218638]
- Sod2 acts causally upstream of or within removal of superoxide radicals [mutant phenotype: PMID 16873728]
- Sod2 acts causally upstream of or within intrinsic apoptotic signaling pathway in response to DNA damage [mutant phenotype: PMID 15642323]
- Sod2 acts causally upstream of or within superoxide anion generation [mutant phenotype: PMID 15781740]
- Sod2 acts causally upstream of or within superoxide metabolic process (occurs in liver) [mutant phenotype: PMID 12176043]
- Sod2 acts causally upstream of or within respiratory electron transport chain [mutant phenotype: PMID 19478076]
- Sod2 acts causally upstream of or within heart development [mutant phenotype: PMID 7493016]
- Sod2 acts causally upstream of or within regulation of catalytic activity [mutant phenotype: PMID 9927656]
- Sod2 acts causally upstream of or within detection of oxygen [mutant phenotype: PMID 11156968]
- Sod2 acts causally upstream of or within not sensory perception of sound [mutant phenotype: PMID 16843623]
- Sod2 acts causally upstream of or within liver development [mutant phenotype: PMID 17367743]
- Sod2 acts causally upstream of or within response to hydrogen peroxide [mutant phenotype: PMID 15642323]
- Sod2 acts causally upstream of or within response to gamma radiation [genetic interaction: PMID 15182862]
- Sod2 acts causally upstream of or within superoxide metabolic process [mutant phenotype: PMID 10049502]
- Sod2 acts causally upstream of or within glutathione metabolic process [mutant phenotype: PMID 10049502]
- Sod2 acts causally upstream of or within response to superoxide [mutant phenotype: PMID 11156968]
- Sod2 acts causally upstream of or within hemopoiesis [mutant phenotype: PMID 8790408]
- Sod2 acts causally upstream of or within vasodilation [mutant phenotype: PMID 15637112]
- Sod2 acts causally upstream of or within negative regulation of fat cell differentiation [mutant phenotype: PMID 16219542]
- Sod2 acts causally upstream of or within acetylcholine-mediated vasodilation involved in regulation of systemic arterial blood pressure [mutant phenotype: PMID 16873728]
- Sod2 acts causally upstream of or within intrinsic apoptotic signaling pathway in response to oxidative stress [mutant phenotype: PMID 15642323]
- Sod2 acts causally upstream of or within regulation of mitochondrial membrane potential [mutant phenotype: PMID 17367743]
- Sod2 acts causally upstream of or within regulation of blood pressure [mutant phenotype: PMID 17023572]
- Sod2 acts causally upstream of or within erythrophore differentiation [mutant phenotype: PMID 15205258]
- Sod2 acts causally upstream of or within positive regulation of nitric oxide biosynthetic process [mutant phenotype: PMID 15637112]
- Sod2 has superoxide dismutase activity; occurs in heart [mutant phenotype: PMID 15182862]
- Sod2 has superoxide dismutase activity [direct assay: PMID 18218638]
- Sod2 has superoxide dismutase activity; occurs in liver [mutant phenotype: PMID 12176043, PMID 15182862]
- Sod2 has superoxide dismutase activity; occurs in metanephros [mutant phenotype: PMID 23195678]
- Sod2 has superoxide dismutase activity; occurs in brain [mutant phenotype: PMID 15182862]
Other statements:
- Sod2 (located in mitochondrial inner membrane) [high throughput direct assay: PMID 12865426]
- Sod2 (located in mitochondrion (part of brain)) [high throughput direct assay: PMID 14651853]
- Sod2 (located in mitochondrion (part of heart)) [high throughput direct assay: PMID 14651853]
- Sod2 (located in mitochondrion (part of hepatocyte)) [direct assay: PMID 12931191]
- Sod2 (located in mitochondrion (part of liver)) [high throughput direct assay: PMID 14651853]
- Sod2 (located in mitochondrion (part of liver; part of hepatocyte)) [direct assay: PMID 11583975]
- Sod2 (located in mitochondrion (part of metanephros)) [high throughput direct assay: PMID 14651853]
- Sod2 (located in mitochondrion) [direct assay: PMID 16103131]